Curated chemical-gene interactions, Comparative Toxicogenomics Database (part 8 of 15)
Organism: Homo sapiens

- [[the compound co-treated with Ethanol] results in increased abundance of [Particulate Matter co-treated with Polycyclic Aromatic Hydrocarbons]] which results in decreased expression of LACTB mRNA (PMID 29432896)
- [the compound results in increased abundance of [Particulate Matter co-treated with Polycyclic Aromatic Hydrocarbons]] which results in decreased expression of LACTB mRNA (PMID 29432896)
- [[the compound co-treated with 1-Butanol] results in increased abundance of [Particulate Matter co-treated with Polycyclic Aromatic Hydrocarbons]] which results in increased expression of LAD1 mRNA (PMID 29432896)
- [[the compound co-treated with 1-Butanol] results in increased abundance of [Particulate Matter co-treated with Polycyclic Aromatic Hydrocarbons]] which results in increased expression of LAMA3 mRNA (PMID 29432896)
- [[the compound co-treated with 1-Butanol] results in increased abundance of [Particulate Matter co-treated with Polycyclic Aromatic Hydrocarbons]] which results in increased expression of LAMB3 mRNA (PMID 29432896)
- [[the compound co-treated with Ethanol] results in increased abundance of [Particulate Matter co-treated with Polycyclic Aromatic Hydrocarbons]] which results in increased expression of LAMB3 mRNA (PMID 29432896)
- [the compound results in increased abundance of [Particulate Matter co-treated with Polycyclic Aromatic Hydrocarbons]] which results in increased expression of LAMB3 mRNA (PMID 29432896)
- [[the compound co-treated with 1-Butanol] results in increased abundance of [Particulate Matter co-treated with Polycyclic Aromatic Hydrocarbons]] which results in increased expression of LAMC2 mRNA (PMID 29432896)
- [[the compound co-treated with Ethanol] results in increased abundance of [Particulate Matter co-treated with Polycyclic Aromatic Hydrocarbons]] which results in decreased expression of LAMP2 mRNA (PMID 29432896)
- [[the compound co-treated with isobutyl alcohol] results in increased abundance of [Particulate Matter co-treated with Polycyclic Aromatic Hydrocarbons]] which results in decreased expression of LAMTOR4 mRNA (PMID 29432896)
- [[the compound co-treated with 1-Butanol] results in increased abundance of [Particulate Matter co-treated with Polycyclic Aromatic Hydrocarbons]] which results in decreased expression of LBH mRNA (PMID 29432896)
- [[the compound co-treated with Ethanol] results in increased abundance of [Particulate Matter co-treated with Polycyclic Aromatic Hydrocarbons]] which results in decreased expression of LBH mRNA (PMID 29432896)
- [[the compound co-treated with isobutyl alcohol] results in increased abundance of [Particulate Matter co-treated with Polycyclic Aromatic Hydrocarbons]] which results in decreased expression of LBH mRNA (PMID 29432896)
- [[the compound co-treated with 1-Butanol] results in increased abundance of [Particulate Matter co-treated with Polycyclic Aromatic Hydrocarbons]] which results in decreased expression of LDLR mRNA (PMID 29432896)
- [[the compound co-treated with Ethanol] results in increased abundance of [Particulate Matter co-treated with Polycyclic Aromatic Hydrocarbons]] which results in decreased expression of LDLR mRNA (PMID 29432896)
- [[the compound co-treated with isobutyl alcohol] results in increased abundance of [Particulate Matter co-treated with Polycyclic Aromatic Hydrocarbons]] which results in decreased expression of LDLR mRNA (PMID 29432896)
- [the compound results in increased abundance of [Particulate Matter co-treated with Polycyclic Aromatic Hydrocarbons]] which results in decreased expression of LDLR mRNA (PMID 29432896)
- [[the compound co-treated with isobutyl alcohol] results in increased abundance of [Particulate Matter co-treated with Polycyclic Aromatic Hydrocarbons]] which results in decreased expression of LGALS1 mRNA (PMID 29432896)
- [[the compound co-treated with 1-Butanol] results in increased abundance of [Particulate Matter co-treated with Polycyclic Aromatic Hydrocarbons]] which results in increased expression of LGALS3BP mRNA (PMID 29432896)
- [[the compound co-treated with Ethanol] results in increased abundance of [Particulate Matter co-treated with Polycyclic Aromatic Hydrocarbons]] which results in increased expression of LHFPL2 mRNA (PMID 29432896)
- [[the compound co-treated with 1-Butanol] results in increased abundance of [Particulate Matter co-treated with Polycyclic Aromatic Hydrocarbons]] which results in increased expression of LIF mRNA (PMID 29432896)
- [[the compound co-treated with 1-Butanol] results in increased abundance of [Particulate Matter co-treated with Polycyclic Aromatic Hydrocarbons]] which results in increased expression of LIMA1 mRNA (PMID 29432896)
- [[the compound co-treated with isobutyl alcohol] results in increased abundance of [Particulate Matter co-treated with Polycyclic Aromatic Hydrocarbons]] which results in increased expression of LIMA1 mRNA (PMID 29432896)
- [[the compound co-treated with Ethanol] results in increased abundance of [Particulate Matter co-treated with Polycyclic Aromatic Hydrocarbons]] which results in decreased expression of LINC00938 mRNA (PMID 29432896)
- [[the compound co-treated with 1-Butanol] results in increased abundance of [Particulate Matter co-treated with Polycyclic Aromatic Hydrocarbons]] which results in decreased expression of LINC00957 mRNA (PMID 29432896)
- [the compound results in increased abundance of [Particulate Matter co-treated with Polycyclic Aromatic Hydrocarbons]] which results in increased expression of LINC01160 mRNA (PMID 29432896)
- [[the compound co-treated with 1-Butanol] results in increased abundance of [Particulate Matter co-treated with Polycyclic Aromatic Hydrocarbons]] which results in decreased expression of LINC01205 mRNA (PMID 29432896)
- [[the compound co-treated with 1-Butanol] results in increased abundance of [Particulate Matter co-treated with Polycyclic Aromatic Hydrocarbons]] which results in increased expression of LITAF mRNA (PMID 29432896)
- [[the compound co-treated with isobutyl alcohol] results in increased abundance of [Particulate Matter co-treated with Polycyclic Aromatic Hydrocarbons]] which results in increased expression of LITAF mRNA (PMID 29432896)
- [[the compound co-treated with 1-Butanol] results in increased abundance of [Particulate Matter co-treated with Polycyclic Aromatic Hydrocarbons]] which results in decreased expression of LIX1L mRNA (PMID 29432896)
- [[the compound co-treated with isobutyl alcohol] results in increased abundance of [Particulate Matter co-treated with Polycyclic Aromatic Hydrocarbons]] which results in decreased expression of LIX1L mRNA (PMID 29432896)
- [the compound results in increased abundance of [Particulate Matter co-treated with Polycyclic Aromatic Hydrocarbons]] which results in decreased expression of LIX1L mRNA (PMID 29432896)
- [[the compound co-treated with Ethanol] results in increased abundance of [Particulate Matter co-treated with Polycyclic Aromatic Hydrocarbons]] which results in decreased expression of LMBR1 mRNA (PMID 29432896)
- [the compound results in increased abundance of [Particulate Matter co-treated with Polycyclic Aromatic Hydrocarbons]] which results in decreased expression of LMBR1 mRNA (PMID 29432896)
- [[the compound co-treated with 1-Butanol] results in increased abundance of [Particulate Matter co-treated with Polycyclic Aromatic Hydrocarbons]] which results in increased expression of LMF2 mRNA (PMID 29432896)
- [the compound results in increased abundance of [Particulate Matter co-treated with Polycyclic Aromatic Hydrocarbons]] which results in decreased expression of LMNA mRNA (PMID 29432896)
- [the compound results in increased abundance of [Particulate Matter co-treated with Polycyclic Aromatic Hydrocarbons]] which results in decreased expression of LMNB1 mRNA (PMID 29432896)
- [[the compound co-treated with Ethanol] results in increased abundance of [Particulate Matter co-treated with Polycyclic Aromatic Hydrocarbons]] which results in increased expression of LMO4 mRNA (PMID 29432896)
- [the compound results in increased abundance of [Particulate Matter co-treated with Polycyclic Aromatic Hydrocarbons]] which results in increased expression of LMO4 mRNA (PMID 29432896)
- [[the compound co-treated with isobutyl alcohol] results in increased abundance of [Particulate Matter co-treated with Polycyclic Aromatic Hydrocarbons]] which results in decreased expression of LMOD3 mRNA (PMID 29432896)
- [the compound results in increased abundance of [Particulate Matter co-treated with Polycyclic Aromatic Hydrocarbons]] which results in decreased expression of LMOD3 mRNA (PMID 29432896)
- [[the compound co-treated with 1-Butanol] results in increased abundance of [Particulate Matter co-treated with Polycyclic Aromatic Hydrocarbons]] which results in increased expression of LONP1 mRNA (PMID 29432896)
- [[the compound co-treated with Ethanol] results in increased abundance of [Particulate Matter co-treated with Polycyclic Aromatic Hydrocarbons]] which results in increased expression of LONP1 mRNA (PMID 29432896)
- [the compound results in increased abundance of [Particulate Matter co-treated with Polycyclic Aromatic Hydrocarbons]] which results in increased expression of LONP1 mRNA (PMID 29432896)
- [[the compound co-treated with 1-Butanol] results in increased abundance of [Particulate Matter co-treated with Polycyclic Aromatic Hydrocarbons]] which results in decreased expression of LPAR1 mRNA (PMID 29432896)
- [[the compound co-treated with 1-Butanol] results in increased abundance of [Particulate Matter co-treated with Polycyclic Aromatic Hydrocarbons]] which results in decreased expression of LPIN1 mRNA (PMID 29432896)
- [[the compound co-treated with Ethanol] results in increased abundance of [Particulate Matter co-treated with Polycyclic Aromatic Hydrocarbons]] which results in decreased expression of LPIN1 mRNA (PMID 29432896)
- [[the compound co-treated with isobutyl alcohol] results in increased abundance of [Particulate Matter co-treated with Polycyclic Aromatic Hydrocarbons]] which results in decreased expression of LPIN1 mRNA (PMID 29432896)
- [the compound results in increased abundance of [Particulate Matter co-treated with Polycyclic Aromatic Hydrocarbons]] which results in decreased expression of LPIN1 mRNA (PMID 29432896)
- [[the compound co-treated with 1-Butanol] results in increased abundance of [Particulate Matter co-treated with Polycyclic Aromatic Hydrocarbons]] which results in increased expression of LRAP mRNA (PMID 29432896)
- [the compound results in increased abundance of [Particulate Matter co-treated with Polycyclic Aromatic Hydrocarbons]] which results in increased expression of LRAP mRNA (PMID 29432896)
- [[the compound co-treated with 1-Butanol] results in increased abundance of [Particulate Matter co-treated with Polycyclic Aromatic Hydrocarbons]] which results in increased expression of LRATD2 mRNA (PMID 29432896)
- [the compound results in increased abundance of [Particulate Matter co-treated with Polycyclic Aromatic Hydrocarbons]] which results in increased expression of LRATD2 mRNA (PMID 29432896)
- [[the compound co-treated with Ethanol] results in increased abundance of [Particulate Matter co-treated with Polycyclic Aromatic Hydrocarbons]] which results in increased expression of LRPAP1 mRNA (PMID 29432896)
- [[the compound co-treated with 1-Butanol] results in increased abundance of [Particulate Matter co-treated with Polycyclic Aromatic Hydrocarbons]] which results in decreased expression of LRRC20 mRNA (PMID 29432896)
- [[the compound co-treated with isobutyl alcohol] results in increased abundance of [Particulate Matter co-treated with Polycyclic Aromatic Hydrocarbons]] which results in decreased expression of LRRC20 mRNA (PMID 29432896)
- [[the compound co-treated with 1-Butanol] results in increased abundance of [Particulate Matter co-treated with Polycyclic Aromatic Hydrocarbons]] which results in decreased expression of LRRC37BP1 mRNA (PMID 29432896)
- [the compound results in increased abundance of [Particulate Matter co-treated with Polycyclic Aromatic Hydrocarbons]] which results in increased expression of LRRFIP1 mRNA (PMID 29432896)
- [[the compound co-treated with 1-Butanol] results in increased abundance of [Particulate Matter co-treated with Polycyclic Aromatic Hydrocarbons]] which results in decreased expression of LSM1 mRNA (PMID 29432896)
- [[the compound co-treated with Ethanol] results in increased abundance of [Particulate Matter co-treated with Polycyclic Aromatic Hydrocarbons]] which results in decreased expression of LSS mRNA (PMID 29432896)
- [the compound results in increased abundance of [Particulate Matter co-treated with Polycyclic Aromatic Hydrocarbons]] which results in decreased expression of LSS mRNA (PMID 29432896)
- [the compound results in increased abundance of [Particulate Matter co-treated with Polycyclic Aromatic Hydrocarbons]] which results in increased expression of LTAP1 mRNA (PMID 29432896)
- [[the compound co-treated with Ethanol] results in increased abundance of [Particulate Matter co-treated with Polycyclic Aromatic Hydrocarbons]] which results in increased expression of LTBP4 mRNA (PMID 29432896)
- [[the compound co-treated with 1-Butanol] results in increased abundance of [Particulate Matter co-treated with Polycyclic Aromatic Hydrocarbons]] which results in increased expression of LTBR mRNA (PMID 29432896)
- [the compound results in increased abundance of [Particulate Matter co-treated with Polycyclic Aromatic Hydrocarbons]] which results in increased expression of LTBR mRNA (PMID 29432896)
- [[the compound co-treated with isobutyl alcohol] results in increased abundance of [Particulate Matter co-treated with Polycyclic Aromatic Hydrocarbons]] which results in decreased expression of LUZP1 mRNA (PMID 29432896)
- [[the compound co-treated with 1-Butanol] results in increased abundance of [Particulate Matter co-treated with Polycyclic Aromatic Hydrocarbons]] which results in increased expression of LYN mRNA (PMID 29432896)
- [[the compound co-treated with isobutyl alcohol] results in increased abundance of [Particulate Matter co-treated with Polycyclic Aromatic Hydrocarbons]] which results in decreased expression of LYRM2 mRNA (PMID 29432896)
- [the compound results in increased abundance of [Particulate Matter co-treated with Polycyclic Aromatic Hydrocarbons]] which results in increased expression of MAFF mRNA (PMID 29432896)
- [[the compound co-treated with 1-Butanol] results in increased abundance of [Particulate Matter co-treated with Polycyclic Aromatic Hydrocarbons]] which results in increased expression of MAFG mRNA (PMID 29432896)
- [the compound results in increased abundance of [Particulate Matter co-treated with Polycyclic Aromatic Hydrocarbons]] which results in increased expression of MAFG mRNA (PMID 29432896)
- [the compound results in increased abundance of [Particulate Matter co-treated with Polycyclic Aromatic Hydrocarbons]] which results in decreased expression of MAMLD1 mRNA (PMID 29432896)
- [[the compound co-treated with isobutyl alcohol] results in increased abundance of [Particulate Matter co-treated with Polycyclic Aromatic Hydrocarbons]] which results in decreased expression of MANF mRNA (PMID 29432896)
- [the compound results in increased abundance of [Particulate Matter co-treated with Polycyclic Aromatic Hydrocarbons]] which results in increased expression of MAP1LC3B mRNA (PMID 29432896)
- [[the compound co-treated with Ethanol] results in increased abundance of [Particulate Matter co-treated with Polycyclic Aromatic Hydrocarbons]] which results in increased expression of MAP7D1 mRNA (PMID 29432896)
- [[the compound co-treated with isobutyl alcohol] results in increased abundance of [Particulate Matter co-treated with Polycyclic Aromatic Hydrocarbons]] which results in increased expression of MAP7D1 mRNA (PMID 29432896)
- [[the compound co-treated with 1-Butanol] results in increased abundance of [Particulate Matter co-treated with Polycyclic Aromatic Hydrocarbons]] which results in increased expression of MAPK13 mRNA (PMID 29432896)
- [[the compound co-treated with 1-Butanol] results in increased abundance of [Particulate Matter co-treated with Polycyclic Aromatic Hydrocarbons]] which results in increased expression of MAPK3 mRNA (PMID 29432896)
- [[the compound co-treated with 1-Butanol] results in increased abundance of [Particulate Matter co-treated with Polycyclic Aromatic Hydrocarbons]] which results in increased expression of MAPKAPK2 mRNA (PMID 29432896)
- [the compound results in increased abundance of [Particulate Matter co-treated with Polycyclic Aromatic Hydrocarbons]] which results in increased expression of MAPKAPK2 mRNA (PMID 29432896)
- [[the compound co-treated with Ethanol] results in increased abundance of [Particulate Matter co-treated with Polycyclic Aromatic Hydrocarbons]] which results in increased expression of MAPRE2 mRNA (PMID 29432896)
- [[the compound co-treated with 1-Butanol] results in increased abundance of [Particulate Matter co-treated with Polycyclic Aromatic Hydrocarbons]] which results in increased expression of MARS1 mRNA (PMID 29432896)
- [[the compound co-treated with isobutyl alcohol] results in increased abundance of [Particulate Matter co-treated with Polycyclic Aromatic Hydrocarbons]] which results in decreased expression of MAT2B mRNA (PMID 29432896)
- [[the compound co-treated with isobutyl alcohol] results in increased abundance of [Particulate Matter co-treated with Polycyclic Aromatic Hydrocarbons]] which results in increased expression of MBTPS1 mRNA (PMID 29432896)
- [[the compound co-treated with 1-Butanol] results in increased abundance of [Particulate Matter co-treated with Polycyclic Aromatic Hydrocarbons]] which results in increased expression of MCM5 mRNA (PMID 29432896)
- [[the compound co-treated with Ethanol] results in increased abundance of [Particulate Matter co-treated with Polycyclic Aromatic Hydrocarbons]] which results in increased expression of MCM5 mRNA (PMID 29432896)
- [[the compound co-treated with 1-Butanol] results in increased abundance of [Particulate Matter co-treated with Polycyclic Aromatic Hydrocarbons]] which results in decreased expression of MCM6 mRNA (PMID 29432896)
- [[the compound co-treated with isobutyl alcohol] results in increased abundance of [Particulate Matter co-treated with Polycyclic Aromatic Hydrocarbons]] which results in decreased expression of MCM7 mRNA (PMID 29432896)
- [[the compound co-treated with 1-Butanol] results in increased abundance of [Particulate Matter co-treated with Polycyclic Aromatic Hydrocarbons]] which results in decreased expression of MCM8 mRNA (PMID 29432896)
- [[the compound co-treated with 1-Butanol] results in increased abundance of [Particulate Matter co-treated with Polycyclic Aromatic Hydrocarbons]] which results in increased expression of MDK mRNA (PMID 29432896)
- [the compound results in increased abundance of [Particulate Matter co-treated with Polycyclic Aromatic Hydrocarbons]] which results in increased expression of MDK mRNA (PMID 29432896)
- [the compound results in increased abundance of [Particulate Matter co-treated with Polycyclic Aromatic Hydrocarbons]] which results in increased expression of MED15 mRNA (PMID 29432896)
- [[the compound co-treated with 1-Butanol] results in increased abundance of [Particulate Matter co-treated with Polycyclic Aromatic Hydrocarbons]] which results in decreased expression of MED20 mRNA (PMID 29432896)
- [[the compound co-treated with Ethanol] results in increased abundance of [Particulate Matter co-treated with Polycyclic Aromatic Hydrocarbons]] which results in decreased expression of MED20 mRNA (PMID 29432896)
- [the compound results in increased abundance of [Particulate Matter co-treated with Polycyclic Aromatic Hydrocarbons]] which results in decreased expression of MED20 mRNA (PMID 29432896)
- [[the compound co-treated with 1-Butanol] results in increased abundance of [Particulate Matter co-treated with Polycyclic Aromatic Hydrocarbons]] which results in increased expression of MED24 mRNA (PMID 29432896)
- [[the compound co-treated with isobutyl alcohol] results in increased abundance of [Particulate Matter co-treated with Polycyclic Aromatic Hydrocarbons]] which results in decreased expression of MED7 mRNA (PMID 29432896)
- [[the compound co-treated with Ethanol] results in increased abundance of [Particulate Matter co-treated with Polycyclic Aromatic Hydrocarbons]] which results in decreased expression of METAP1 mRNA (PMID 29432896)
- [the compound results in increased abundance of [Particulate Matter co-treated with Polycyclic Aromatic Hydrocarbons]] which results in increased expression of METTL21A mRNA (PMID 29432896)
- [[the compound co-treated with Ethanol] results in increased abundance of [Particulate Matter co-treated with Polycyclic Aromatic Hydrocarbons]] which results in decreased expression of METTL5 mRNA (PMID 29432896)
- [[the compound co-treated with 1-Butanol] results in increased abundance of [Particulate Matter co-treated with Polycyclic Aromatic Hydrocarbons]] which results in decreased expression of MGARP mRNA (PMID 29432896)
- [[the compound co-treated with isobutyl alcohol] results in increased abundance of [Particulate Matter co-treated with Polycyclic Aromatic Hydrocarbons]] which results in decreased expression of MGARP mRNA (PMID 29432896)
- [the compound results in increased abundance of [Particulate Matter co-treated with Polycyclic Aromatic Hydrocarbons]] which results in decreased expression of MGARP mRNA (PMID 29432896)
- [[the compound co-treated with 1-Butanol] results in increased abundance of [Particulate Matter co-treated with Polycyclic Aromatic Hydrocarbons]] which results in decreased expression of MGAT2 mRNA (PMID 29432896)
- [[the compound co-treated with Ethanol] results in increased abundance of [Particulate Matter co-treated with Polycyclic Aromatic Hydrocarbons]] which results in decreased expression of MGAT2 mRNA (PMID 29432896)
- [[the compound co-treated with isobutyl alcohol] results in increased abundance of [Particulate Matter co-treated with Polycyclic Aromatic Hydrocarbons]] which results in decreased expression of MGAT2 mRNA (PMID 29432896)
- [the compound results in increased abundance of [Particulate Matter co-treated with Polycyclic Aromatic Hydrocarbons]] which results in decreased expression of MGAT2 mRNA (PMID 29432896)
- [[the compound co-treated with 1-Butanol] results in increased abundance of [Particulate Matter co-treated with Polycyclic Aromatic Hydrocarbons]] which results in increased expression of MGAT4B mRNA (PMID 29432896)
- [[the compound co-treated with 1-Butanol] results in increased abundance of [Particulate Matter co-treated with Polycyclic Aromatic Hydrocarbons]] which results in increased expression of MIB2 mRNA (PMID 29432896)
- [[the compound co-treated with Ethanol] results in increased abundance of [Particulate Matter co-treated with Polycyclic Aromatic Hydrocarbons]] which results in increased expression of MIB2 mRNA (PMID 29432896)
- [the compound results in increased abundance of [Particulate Matter co-treated with Polycyclic Aromatic Hydrocarbons]] which results in decreased expression of MICA mRNA (PMID 29432896)
- [the compound results in increased abundance of [Particulate Matter co-treated with Polycyclic Aromatic Hydrocarbons]] which results in increased expression of MICALL1 mRNA (PMID 29432896)
- [[the compound co-treated with 1-Butanol] results in increased abundance of [Particulate Matter co-treated with Polycyclic Aromatic Hydrocarbons]] which results in decreased expression of MID1 mRNA (PMID 29432896)
- [the compound results in increased abundance of [Particulate Matter co-treated with Polycyclic Aromatic Hydrocarbons]] which results in decreased expression of MID1 mRNA (PMID 29432896)
- [the compound results in increased abundance of [Particulate Matter co-treated with Polycyclic Aromatic Hydrocarbons]] which results in increased expression of MID1IP1 mRNA (PMID 29432896)
- [[the compound co-treated with Ethanol] results in increased abundance of [Particulate Matter co-treated with Polycyclic Aromatic Hydrocarbons]] which results in decreased expression of MITD1 mRNA (PMID 29432896)
- [[the compound co-treated with 1-Butanol] results in increased abundance of [Particulate Matter co-treated with Polycyclic Aromatic Hydrocarbons]] which results in decreased expression of MKKS mRNA (PMID 29432896)
- [[the compound co-treated with 1-Butanol] results in increased abundance of [Particulate Matter co-treated with Polycyclic Aromatic Hydrocarbons]] which results in increased expression of MLF2 mRNA (PMID 29432896)
- [[the compound co-treated with 1-Butanol] results in increased abundance of [Particulate Matter co-treated with Polycyclic Aromatic Hydrocarbons]] which results in decreased expression of MLKL mRNA (PMID 29432896)
- [[the compound co-treated with isobutyl alcohol] results in increased abundance of [Particulate Matter co-treated with Polycyclic Aromatic Hydrocarbons]] which results in decreased expression of MLKL mRNA (PMID 29432896)
- [[the compound co-treated with isobutyl alcohol] results in increased abundance of [Particulate Matter co-treated with Polycyclic Aromatic Hydrocarbons]] which results in decreased expression of MMACHC mRNA (PMID 29432896)
- [[the compound co-treated with Ethanol] results in increased abundance of [Particulate Matter co-treated with Polycyclic Aromatic Hydrocarbons]] which results in increased expression of MMS19 mRNA (PMID 29432896)
- [[the compound co-treated with isobutyl alcohol] results in increased abundance of [Particulate Matter co-treated with Polycyclic Aromatic Hydrocarbons]] which results in increased expression of MMS19 mRNA (PMID 29432896)
- [[the compound co-treated with 1-Butanol] results in increased abundance of [Particulate Matter co-treated with Polycyclic Aromatic Hydrocarbons]] which results in increased expression of MOCOS mRNA (PMID 29432896)
- [the compound results in increased abundance of [Particulate Matter co-treated with Polycyclic Aromatic Hydrocarbons]] which results in increased expression of MOK mRNA (PMID 29432896)
- [[the compound co-treated with isobutyl alcohol] results in increased abundance of [Particulate Matter co-treated with Polycyclic Aromatic Hydrocarbons]] which results in decreased expression of MPDZ mRNA (PMID 29432896)
- [[the compound co-treated with 1-Butanol] results in increased abundance of [Particulate Matter co-treated with Polycyclic Aromatic Hydrocarbons]] which results in increased expression of MPZL2 mRNA (PMID 29432896)
- [[the compound co-treated with Ethanol] results in increased abundance of [Particulate Matter co-treated with Polycyclic Aromatic Hydrocarbons]] which results in increased expression of MPZL2 mRNA (PMID 29432896)
- [[the compound co-treated with isobutyl alcohol] results in increased abundance of [Particulate Matter co-treated with Polycyclic Aromatic Hydrocarbons]] which results in increased expression of MPZL2 mRNA (PMID 29432896)
- [the compound results in increased abundance of [Particulate Matter co-treated with Polycyclic Aromatic Hydrocarbons]] which results in increased expression of MPZL2 mRNA (PMID 29432896)
- [[the compound co-treated with Ethanol] results in increased abundance of [Particulate Matter co-treated with Polycyclic Aromatic Hydrocarbons]] which results in decreased expression of MRPL3 mRNA (PMID 29432896)
- [[the compound co-treated with 1-Butanol] results in increased abundance of [Particulate Matter co-treated with Polycyclic Aromatic Hydrocarbons]] which results in decreased expression of MRPL32 mRNA (PMID 29432896)
- [[the compound co-treated with isobutyl alcohol] results in increased abundance of [Particulate Matter co-treated with Polycyclic Aromatic Hydrocarbons]] which results in decreased expression of MRPL32 mRNA (PMID 29432896)
- [the compound results in increased abundance of [Particulate Matter co-treated with Polycyclic Aromatic Hydrocarbons]] which results in decreased expression of MRPL33 mRNA (PMID 29432896)
- [[the compound co-treated with isobutyl alcohol] results in increased abundance of [Particulate Matter co-treated with Polycyclic Aromatic Hydrocarbons]] which results in decreased expression of MRPL35 mRNA (PMID 29432896)
- [[the compound co-treated with 1-Butanol] results in increased abundance of [Particulate Matter co-treated with Polycyclic Aromatic Hydrocarbons]] which results in increased expression of MRPL4 mRNA (PMID 29432896)

Compound: Gasoline (MeSH D005742)
